Organism: Pseudomonas aeruginosa (strain ATCC 15692 / DSM 22644 / CIP 104116 / JCM 14847 / LMG 12228 / 1C / PRS 101 / PAO1)

Sub-pathway: 4-amino-4-deoxy-alpha-L-arabinose undecaprenyl phosphate from UDP-4-deoxy-4-formamido-beta-L-arabinose and undecaprenyl phosphate
Step 1 of 2: Undecaprenyl-phosphate 4-deoxy-4-formamido-L-arabinose transferase, gene arnC (PA3553), UniProt Q9HY64, EC 2.4.2.53
  UDP-4-deoxy-4-formamido-beta-L-arabinose + di-trans,octa-cis-undecaprenyl phosphate = 4-deoxy-4-formamido-alpha-L-arabinopyranosyl di-trans,octa-cis-undecaprenyl phosphate + UDP [RHEA:27722]
  Location: Cell inner membrane; Multi-pass membrane protein
  Evidence for the pathway: by sequence model
Step 2 of 2: Probable 4-deoxy-4-formamido-L-arabinose-phosphoundecaprenol deformylase ArnD, gene arnD (PA3555), UniProt Q9HY62, EC 3.5.1.n3
  4-deoxy-4-formamido-alpha-L-arabinopyranosyl di-trans,octa-cis-undecaprenyl phosphate + H2O = 4-amino-4-deoxy-alpha-L-arabinopyranosyl di-trans,octa-cis-undecaprenyl phosphate + formate [RHEA:27734]
  Evidence for the pathway: by sequence model

Pathway: 4-amino-4-deoxy-alpha-L-arabinose undecaprenyl phosphate biosynthesis (glycolipid biosynthesis) in Pseudomonas aeruginosa (strain ATCC 15692 / DSM 22644 / CIP 104116 / JCM 14847 / LMG 12228 / 1C / PRS 101 / PAO1).
